Phenotypic polarization of macrophages and their regulatory cytokines in TME and inflammatory environments
Antitumor effects of acupuncture and moxibustion: from immune modulation to tumor microenvironment remodeling. Yinan Li, et al. Front Immunol. 2026 Jun 18;17(NA). PMC13323237, F2

Phenotypic polarization of macrophages and their regulatory cytokines in TME and inflammatory environments. In TME, intervention factors promote M1 TAMs polarization by upregulating TNF-α/IL-1β, downregulating TGF-β/IL-10, and activating the MGO–AGEs/RAGE axis via GLO1 inhibition. This suppresses angiogenic factors (VEGF/PIGF/MMP2/MMP9), promotes vascular maturation, and elevates IFN-γ and IFN-g to normalize tumor vasculature and inhibit angiogenesis. In inflammatory environments (e.g., arthritis), intervention factors inhibit M1 polarization and reduce pro-inflammatory factors (IL-1α/β, TNF-α, IL-18, IL-6) in inflamed joints while increasing M2 macrophages and anti-inflammatory cytokines (IL-10, TGF-β). This process involves regulating signaling pathways (PI3K/Akt, Notch, JAK-STAT, TGF-β, and TLR4/NF-κB) to exert anti-inflammatory and analgesic effects. M1, pro-inflammatory macrophage; M2, anti-inflammatory macrophage; TME, tumor microenvironment; TNF-α, tumor necrosis factor-α; IL-1β, interleukin-1 beta; TGF-β, transforming growth factor-β; IL-10, interleukin-10; VEGF, vascular endothelial growth factor; PIGF, placental growth factor; MMP2, matrix metalloproteinase 2; Akt, protein kinase B; JAK-STAT, janus kinase-signal transducer and activator of transcription; NF-κB, nuclear factor-κB; TLR4, toll-like receptor 4

Text mining of the figure suggests these Homo sapiens genes: CD86, TNF, IFNG, PIGF, MMP2, MMP9, TLR4
